GTF2H2C (Homo sapiens): relations recorded in Comparative Toxicogenomics Database

GTF2H2C is affected by Arsenic [PMID 25304211]; Glyphosate [PMID 31295307]; aflatoxin B1 [PMID 27153756]; bathocuproine disulfonic acid [PMID 15477007]; bisphenol A [PMID 29275510]; doxorubicin [PMID 29803840]; pyrrolidine dithiocarbamate [PMID 15477007].